Automatic matches of the figure's words to Homo sapiens gene names (unchecked): TLR4, TRAF2, TRAF6, NLRC5

Caption: A working model of how the NLRC5 ubiquitination and deubiquitination feedforward loop shapes IKK/NF-κB activity. NLRC5 interacts with IKKα and IKKβ to block IKK activation. After LPS stimulation, TRAF2/6-mediated NLRC5 ubiquitination frees IKKα and IKKβ, resulting in the formation of the activated IKK complex containing IKKα, IKKβ, and IKKγ, which activates NF-κB. USPs such as USP14 deubiquitinate NLRC5, enhancing NLRC5-mediated inhibition of IKK–NF-κB signaling. Arrows direct the signaling pathway suggested by , and the dashed arrow indicates the canonical pathway resulting in NF-κB activation. P with circles, phosphorylation; blue circles, ubiquitin; irregular fragments, degraded NLRC5.
Paper: A feedforward loop of NLRC5 (de)ubiquitination keeps IKK–NF-κB in check. Yinling Hu. J Cell Biol. 2015 Dec 7;211(5):941-943. PMC4674284, F1
Pathway figure: A working model of how the NLRC5 ubiquitination and deubiquitination feedforward loop shapes IKK/NFKB activity
